Ansamitocin biosynthetic gene cluster (DoBISCUIT) (part 3 of 3)

Organism: Actinosynnema pretiosum subsp. auranticum; strain ATCC 31565

- asm32 (Ansam_00360, AF453501 77690-77893, +): hypothetical protein. 5.4 hypothetical protein
  PMID 12060743: The biosynthetic gene cluster of the maytansinoid antitumor agent ansamitocin from Actinosynnema pretiosum. (Proc Natl Acad Sci U S A. , 2002) Curator's comment: [PMID:12060743](2002) Actinosynnema pretiosum ssp. auranticum ATCC 31565のcosmid libraryから、ansamitocin生合成に必要な2つのgene clustersをクローニング。 <cluster I> Asm32(67aa) : Unknown 本文にコメントなし。
- asm33 (Ansam_00370, AF453501 78596-78024, -): hypothetical protein. 5.4 hypothetical protein
  PMID 12060743: The biosynthetic gene cluster of the maytansinoid antitumor agent ansamitocin from Actinosynnema pretiosum. (Proc Natl Acad Sci U S A. , 2002) Curator's comment: Actinosynnema pretiosum ssp. auranticum ATCC 31565のcosmid libraryから、ansamitocin生合成に必要な2つのgene clustersをクローニング。 <cluster I> Asm33(190aa) : Dihydrofolate reductase(Function of homologue) 本文にコメントなし。
- asm34 (Ansam_00380, AF453501 78683-79297, +): putative TetR family transcriptional regulator. 4.1 transcriptional regulator
  PMID 12060743: The biosynthetic gene cluster of the maytansinoid antitumor agent ansamitocin from Actinosynnema pretiosum. (Proc Natl Acad Sci U S A. , 2002) PMID 19609582: Constitutive overexpression of asm2 and asm39 increases AP-3 production in the actinomycete Actinosynnema pretiosum. (J Ind Microbiol Biotechnol. , 2009) Curator's comment: [PMID:12060743](2002) Actinosynnema pretiosum ssp. auranticum ATCC 31565のcosmid libraryから、ansamitocin生合成に必要な2つのgene clustersをクローニング。 <cluster I> Asm34(204aa) : Transcriptional regulator(Function of homologue) 本文にコメントなし。 --- [PMID:19609582](2009) putative transcriptional regulators asm2, asm29, and asm34と、putative regulatory protein asm39をsingle-site integrative vector pAP40 と multicopy replicative vector pREPにクローニング。 これをA. pretiosumへ戻して恒常的過剰産生させ、ansamitocin産生量への影響を見ている。 H. avellaneaへの感受性に基づいたansamitocin bioassayでの抑制指数は、integrative vectorでのasm34過剰発現で1.1倍の控えめな増加を示した。replicative vectorでは有意差なし。
- asm35 (Ansam_00390, AF453501 79440-80618, +): putative major facilitator superfamily transporter. 4.3 transport
  PMID 12060743: The biosynthetic gene cluster of the maytansinoid antitumor agent ansamitocin from Actinosynnema pretiosum. (Proc Natl Acad Sci U S A. , 2002) Curator's comment: Actinosynnema pretiosum ssp. auranticum ATCC 31565のcosmid libraryから、ansamitocin生合成に必要な2つのgene clustersをクローニング。 <cluster I> Asm35(392aa) : Bicyclomycin resistance(Function of homologue) 本文にコメントなし。 Related Reference ACC P28246 PmId PMID 2694948: ( , ) PMID 8486276: ( , ) Curator's comment: Blast list外、id29.79%, 2e-26, score114 E.coli_bcr(bicA, bicR, sur, suxA) Bicyclomycin resistance protein -- [PMID:2694948](1989) sulfathiazole耐性を与える領域を同定。この領域にsurが含まれる。surを含むplasmidsは、wild-type株でわずかなsulfathiazole耐性を与えた。 高レベルなsulfathiazole耐性は、sur発現と、変異されたdihydropteroate synthaseの相乗効果に由来すると示唆される。 -- [PMID:8486276](1993) abstract high-copy-number plasmidに存在するとbicyclomycin耐性を与える領域をクローニング、シークエンス。 この領域に含まれるBcRを破壊すると、bicyclomycin耐性は失われた。
- asm36 (Ansam_00400, AF453501 80922-80605, -): hypothetical protein. 5.4 hypothetical protein
  PMID 12060743: The biosynthetic gene cluster of the maytansinoid antitumor agent ansamitocin from Actinosynnema pretiosum. (Proc Natl Acad Sci U S A. , 2002) Curator's comment: Actinosynnema pretiosum ssp. auranticum ATCC 31565のcosmid libraryから、ansamitocin生合成に必要な2つのgene clustersをクローニング。 <cluster I> Asm36(105aa) : Unknown 本文にコメントなし。
- asm37 (Ansam_00410, AF453501 82745-81069, -): hypothetical protein(fragment). 5.4 hypothetical protein
  PMID 12060743: The biosynthetic gene cluster of the maytansinoid antitumor agent ansamitocin from Actinosynnema pretiosum. (Proc Natl Acad Sci U S A. , 2002) Curator's comment: Actinosynnema pretiosum ssp. auranticum ATCC 31565のcosmid libraryから、ansamitocin生合成に必要な2つのgene clustersをクローニング。 <cluster I> Asm37(558aa, partial) : Unknown 2つのcluster間にある30kbp領域(asm37 and asm38の一部を含む)を削除したmutant HGF057は、識別可能な表現型の変化なし。
- asm38 lysA (Ansam_00420, U33059 82845-84125, +): putative diaminopimelate decarboxylase. 5.1 general function; EC 4.1.1.20
  note: ORF1
  PMID 12060743: The biosynthetic gene cluster of the maytansinoid antitumor agent ansamitocin from Actinosynnema pretiosum. (Proc Natl Acad Sci U S A. , 2002) Curator's comment: Actinosynnema pretiosum ssp. auranticum ATCC 31565のcosmid libraryから、ansamitocin生合成に必要な2つのgene clustersをクローニング。 cluster II を削除するとansamitocinsの産生がなくなるが、AHBAを補充すると産生は回復するので、cluster II はAHBA形成のみに必要な遺伝子を含む。 2つのcluster間にある30kbp領域(asm37 and asm38の一部を含む)を削除したmutant HGF057は、識別可能な表現型の変化なし。 <cluster II> Asm38(426aa) : DAP-decarboxylase(Function of homologue) Related Reference ACC P0A5M4 PmId PMID 8440471: Cloning of the lysA gene from Mycobacterium tuberculosis. (Gene. , 1993) Curator's comment: Blast 56th, id47%, 3e-97 Mycobacterium tuberculosis_lysA Diaminopimelate decarboxylase(EC 4.1.1.20) Short name = DAP decarboxylase M. tuberculosis_lysAのクローニングとシークエンス。 E. coli_lysA mutantをcomplementすることを確認。 Family/Domain FD IPR002986 Curator's comment: [IPR002986] Diaminopimelate decarboxylase, LysA (Family) HAMAP MF_02120 hitあり
- asm39 (Ansam_00430, U33059 84660-84226, -): putative anti-sigma factor. 5.1 general function
  note: ORF2
  PMID 12060743: The biosynthetic gene cluster of the maytansinoid antitumor agent ansamitocin from Actinosynnema pretiosum. (Proc Natl Acad Sci U S A. , 2002) PMID 19609582: Constitutive overexpression of asm2 and asm39 increases AP-3 production in the actinomycete Actinosynnema pretiosum. (J Ind Microbiol Biotechnol. , 2009) Curator's comment: [PMID:12060743](2002) Actinosynnema pretiosum ssp. auranticum ATCC 31565のcosmid libraryから、ansamitocin生合成に必要な2つのgene clustersをクローニング。 cluster II を削除するとansamitocinsの産生がなくなるが、AHBAを補充すると産生は回復するので、cluster II はAHBA形成のみに必要な遺伝子を含む。 <cluster II> Asm39(144aa) : Regulator(Function of homologue) 本文にコメントなし。 --- [PMID:19609582](2009) putative transcriptional regulators asm2, asm29, and asm34と、putative regulatory protein asm39をsingle-site integrative vector pAP40 と multicopy replicative vector pREPにクローニング。 これをA. pretiosumへ戻して恒常的過剰産生させ、ansamitocin産生量への影響を見ている。 H. avellaneaへの感受性に基づいたansamitocin bioassayでの抑制指数は、replicative vectorでのasm39過剰発現で1.3倍の増加を示した。integrative vectorでは有意差なし。 さらにreplicative vectorでのasm39過剰発現株を振とう培養したところ、15日後に空vector株の2.5倍のansamitocin P-3を蓄積した。 Asm39はAbaAやanti-sigma factor RsfAに似ているが、Asm39 or AbaAもsigma factorsを通して抗生物質産生に影響するかを決定するにはさらなる調査が必要。 また、asm2 or asm39の過剰発現によるansamitocin P-3産生増加は、生合成gene clusterの外側にある多面的なregulatorsを介した間接的な結果であるかもしれない。 Family/Domain FD IPR003594 Curator's comment: [IPR003594] ATPase-like, ATP-binding domain (Domain)
- asm40 (Ansam_00440, U33059 85408-85022, -): putative anti-sigma factor antagonist. 5.1 general function
  note: ORF3
  PMID 12060743: The biosynthetic gene cluster of the maytansinoid antitumor agent ansamitocin from Actinosynnema pretiosum. (Proc Natl Acad Sci U S A. , 2002) Curator's comment: Actinosynnema pretiosum ssp. auranticum ATCC 31565のcosmid libraryから、ansamitocin生合成に必要な2つのgene clustersをクローニング。 cluster II を削除するとansamitocinsの産生がなくなるが、AHBAを補充すると産生は回復するので、cluster II はAHBA形成のみに必要な遺伝子を含む。 <cluster II> Asm40(128aa) : Sigma factor actagonist(Function of homologue) 本文にコメントなし。 Related Reference ACC Q56QW5 PmId Curator's comment: 10th, id38%, 8e-08 Streptomyces clavuligerus Stage II sporulation protein S. coelicolorにおいて気菌糸形成と抗生物質産生を調節するputative anti-anti-sigma factor bldG, putative anti-sigma factor protein orf3に相同なタンパクを、S. clavuligerusで同定している。 bldG null mutantはcephamycin C と clavulanic acid を産生できない。BldGは、これら二次代謝産物の生合成遺伝子発現を調節するregulator CcaR and ClaRの上流で機能するregulatory proteinである。 --- このentryはbldGに相当する。 ACC Q9WVX8 PmId Curator's comment: 28th, id36%, 6e-07 Streptomyces coelicolor_rsbV(bldG, SCO3549) Anti-sigma-B factor antagonist B.subtilisのSpoIIAA and RsbV anti-anti-sigma factorsに似たBldGの解析。 ATPを使ったBldGのリン酸化が、形態分化や抗生物質産生に必須である。
- asm41 (Ansam_00450, U33059 85709-86281, +): hypothetical protein. 5.4 hypothetical protein
  note: ORF4; contains putative transmembrane helix
  PMID 12060743: The biosynthetic gene cluster of the maytansinoid antitumor agent ansamitocin from Actinosynnema pretiosum. (Proc Natl Acad Sci U S A. , 2002) Curator's comment: Actinosynnema pretiosum ssp. auranticum ATCC 31565のcosmid libraryから、ansamitocin生合成に必要な2つのgene clustersをクローニング。 cluster II を削除するとansamitocinsの産生がなくなるが、AHBAを補充すると産生は回復するので、cluster II はAHBA形成のみに必要な遺伝子を含む。 <cluster II> Asm41(190aa) : Glycosyl hydrolase 過去文献を引用して、asm25はasm41と共にglycosylation/deglycosylation excretion systemの一部かもしれないと述べられているが、asm25は後に別の機能がわかっている。
- asm42 (Ansam_00460, U33059 87308-86298, -): hypothetical protein. 5.4 hypothetical protein
  note: ORF5; similar to transmembrane proteins EpiH and GdmH
  PMID 12060743: The biosynthetic gene cluster of the maytansinoid antitumor agent ansamitocin from Actinosynnema pretiosum. (Proc Natl Acad Sci U S A. , 2002) Curator's comment: Actinosynnema pretiosum ssp. auranticum ATCC 31565のcosmid libraryから、ansamitocin生合成に必要な2つのgene clustersをクローニング。 cluster II を削除するとansamitocinsの産生がなくなるが、AHBAを補充すると産生は回復するので、cluster II はAHBA形成のみに必要な遺伝子を含む。 <cluster II> Asm42(336aa) : Transmembrane protein(Function of homologue) 本文にコメントなし。 Related Reference ACC O07474 PmId PMID 9150266: ( , ) Curator's comment: 358th, id33%, 5e-23 Staphylococcus gallinarum_gdmH GdmH --- [PMID:9150266](1997) abstract lantibiotics epidermin and galliderminそれぞれの産生株から、epiH and epiT/gdmH and gdmT を同定。 EpiT and GdmT は、タンパクやペプチドの分泌に関連するone-component ABC transportersに似ている。 EpiH and GdmH は、他のタンパクに顕著な類似性のない疎水性タンパクである。 gdmT and gdmHを異種発現すると、epidermin産生レベルがとても増えた(7-10倍)。この効果のためには両遺伝子が必須であった。 gdmT and gdmHはtranscriptional regulator EpiQによって活性化された。 --- [PMID:11229936](2001) 上記論文を引用して、GdmHはATP-binding cassette transporter GdmTのaccessory factorとして働くとの記載あり。 ATP-binding cassette ABC exporterのsubunitsをコードするFEG genesとともにgdmH, gdmTを組み合わせて、MICとepidermin産生量を測定している。gdmHのみでgalliderminのMICを2倍に増やした。分泌に関する結果と違い、この結果はgdmTの存在と無関係である。 Asm42とのalignmentを見ている。
- asm43 (Ansam_00470, U33059 87642-88808, +): putative 3-amino-5-hydroxybenzoic acid synthase/UDP-3-keto-D-glucose aminotransferase putative AHBA synthase/UDP-3-keto-D-glucose aminotransferase. AHBA; 2.2 modification addition of starter unit; EC 4.2.1.144
  note: AHBA synthase; ORF6; PLP dependent dehydratase; K190 covalently binds PLP, similar to RifK in the rifamycin biosynthetic gene cluster
  PMID 12060743: The biosynthetic gene cluster of the maytansinoid antitumor agent ansamitocin from Actinosynnema pretiosum. (Proc Natl Acad Sci U S A. , 2002) Curator's comment: Actinosynnema pretiosum ssp. auranticum ATCC 31565のcosmid libraryから、ansamitocin生合成に必要な2つのgene clustersをクローニング。 cluster II を削除するとansamitocinsの産生がなくなるが、AHBAを補充すると産生は回復するので、cluster II はAHBA形成のみに必要な遺伝子を含む。 <cluster II> Asm43(388aa) : Transaminase(AHBA synthase) asm43-47は明らかにひとつのオペロンで編成される。 asm43はPKS starter AHBAの生合成genesのひとつで、 5-deoxy-5-amino-3-dehydroshikimate (aminoDHS) → AHBA へのdehydrationを触媒するとされている。 AHBA synthase geneはcluster I にもある(asm24)。 asm24はA. mediterraneiのrifK mutantを相補してrifamycin産生を回復することから、asm43はE.coli発現タンパクでのAHBA synthase活性を実証したことから、両方とも機能的に能力があることが示された(unpublished data)。 Related Reference ACC O52552 NITE Rifam_00310 PmId PMID 9497318: 3-Amino-5-hydroxybenzoic acid synthase, the terminal enzyme in the formation of the precursor of mC7N units in rifamycin and related antibiotics. (J Biol Chem. , 1998) PMID 10433690: Crystal structure of 3-amino-5-hydroxybenzoic acid (AHBA) synthase. (Biochemistry. , 1999) PMID 12207505: Characterization of the early stage aminoshikimate pathway in the formation of 3-amino-5-hydroxybenzoic acid: the RifN protein specifically converts kanosamine into kanosamine 6-phosphate. (J Am Chem Soc. , 2002) PMID 21081954: The biosynthesis of 3-amino-5-hydroxybenzoic acid (AHBA), the precursor of mC7N units in ansamycin and mitomycin antibiotics: a review. (J Antibiot (To
- asm44 (Ansam_00480, U33059 88846-90009, +): putative UDP-glucose C-3 dehydrogenase. AHBA; 2.2 modification addition of starter unit
  note: ORF7; similar to RifL in the rifamycin biosynthetic gene cluster
  PMID 12060743: The biosynthetic gene cluster of the maytansinoid antitumor agent ansamitocin from Actinosynnema pretiosum. (Proc Natl Acad Sci U S A. , 2002) Curator's comment: Actinosynnema pretiosum ssp. auranticum ATCC 31565のcosmid libraryから、ansamitocin生合成に必要な2つのgene clustersをクローニング。 cluster II を削除するとansamitocinsの産生がなくなるが、AHBAを補充すると産生は回復するので、cluster II はAHBA形成のみに必要な遺伝子を含む。 <cluster II> Asm44(387aa) : Oxidoreductase asm43-47は明らかにひとつのオペロンで編成される。 RifLに似ていることから、PKS starter AHBAの生合成genesのひとつであるとされている。 Related Reference ACC Q7BUE1 NITE Rifam_00320 PmId PMID 11278540: Mutational analysis and reconstituted expression of the biosynthetic genes involved in the formation of 3-amino-5-hydroxybenzoic acid, the starter unit of rifamycin biosynthesis in amycolatopsis Mediterranei S699. (J Biol Chem. , 2001) PMID 12207504: Kanosamine biosynthesis: a likely source of the aminoshikimate pathway's nitrogen atom. (J Am Chem Soc. , 2002) PMID 12207505: Characterization of the early stage aminoshikimate pathway in the formation of 3-amino-5-hydroxybenzoic acid: the RifN protein specifically converts kanosamine into kanosamine 6-phosphate. (J Am Chem Soc. , 2002) PMID 21081954: The biosynthesis of 3-amino-5-hydroxybenzoic acid (AHBA), the precursor of mC7N units in ansamycin and mitomycin antibiotics: a review. (J Antibiot (Tokyo). , 2011) Curator's comment: Blast 16th, id54%, 1e-88 Amycolatopsis mediterranei _rifL RifL [DoBISCUIT]UDP-glucose C-3 dehydrogenase --- [PMID: 11278540](2001) rifamyci
- asm45 (Ansam_00490, U33059 90285-90923, +): putative hydrolase. AHBA; 2.2 modification addition of starter unit
  note: ORF8; similar to phosphoglycolate phosphatases and RifM in the rifamycin biosynthetic gene cluster
  PMID 12060743: The biosynthetic gene cluster of the maytansinoid antitumor agent ansamitocin from Actinosynnema pretiosum. (Proc Natl Acad Sci U S A. , 2002) Curator's comment: Actinosynnema pretiosum ssp. auranticum ATCC 31565のcosmid libraryから、ansamitocin生合成に必要な2つのgene clustersをクローニング。 cluster II を削除するとansamitocinsの産生がなくなるが、AHBAを補充すると産生は回復するので、cluster II はAHBA形成のみに必要な遺伝子を含む。 <cluster II> Asm45(212aa) : Phosphatase asm43-47は明らかにひとつのオペロンで編成される。 RifMに似ていることから、PKS starter AHBAの生合成genesのひとつであるとされている。 Related Reference ACC O52553 NITE Rifam_00330 PmId PMID 11278540: Mutational analysis and reconstituted expression of the biosynthetic genes involved in the formation of 3-amino-5-hydroxybenzoic acid, the starter unit of rifamycin biosynthesis in amycolatopsis Mediterranei S699. (J Biol Chem. , 2001) PMID 12207505: Characterization of the early stage aminoshikimate pathway in the formation of 3-amino-5-hydroxybenzoic acid: the RifN protein specifically converts kanosamine into kanosamine 6-phosphate. (J Am Chem Soc. , 2002) Curator's comment: Blast 14th, id67%, 8e-66 Amycolatopsis mediterranei_rifM RifM [DoBISCUIT]putative hydrolase --- [PMID: 11278540](2001) rifamycinと関連ansamycinsのPKS starter 3-amino-5-hydroxybenzoic acid (AHBA)の生合成経路について調査。関連遺伝子の不活化、異種性発現、中間体を基質とした反応確認など。 RifM: phosphatase rifMは、PKSのstarter unitであるAHBAの合成に必要十分な7genes(rifG, H, J, K, L, M, N)のひとつだが、rifH, G, Jと異なりshikimate pathway関連遺伝子には似ていない。 rifM mutantの実験から、AHBA生合成の早期段階で作用し、aminoDAHP形成か、それより前で関与することが示唆されている。 --- [P
- asm46 (Ansam_00500, U33059 90958-91764, +): hypothetical protein. 5.4 hypothetical protein
  note: ORF9
  PMID 12060743: The biosynthetic gene cluster of the maytansinoid antitumor agent ansamitocin from Actinosynnema pretiosum. (Proc Natl Acad Sci U S A. , 2002) Curator's comment: Actinosynnema pretiosum ssp. auranticum ATCC 31565のcosmid libraryから、ansamitocin生合成に必要な2つのgene clustersをクローニング。 cluster II を削除するとansamitocinsの産生がなくなるが、AHBAを補充すると産生は回復するので、cluster II はAHBA形成のみに必要な遺伝子を含む。 <cluster II> Asm46(266aa) : Unknown asm43-47は明らかにひとつのオペロンで編成される。 Asm46は知られた遺伝子に配列類似を示さない。
- asm47 (Ansam_00510, U33059 91828-92856, +): putative aminodehydroquinate synthase. AHBA; 2.2 modification addition of starter unit; EC 4.2.3.-
  note: ORF10; similar to RifG in the rifamycin biosynthetic gene cluster
  PMID 12060743: The biosynthetic gene cluster of the maytansinoid antitumor agent ansamitocin from Actinosynnema pretiosum. (Proc Natl Acad Sci U S A. , 2002) Curator's comment: Actinosynnema pretiosum ssp. auranticum ATCC 31565のcosmid libraryから、ansamitocin生合成に必要な2つのgene clustersをクローニング。 cluster II を削除するとansamitocinsの産生がなくなるが、AHBAを補充すると産生は回復するので、cluster II はAHBA形成のみに必要な遺伝子を含む。 <cluster II> Asm47(342aa) : aDHQ synthase asm43-47は明らかにひとつのオペロンで編成される。 RifGに似ていることから、PKS starter AHBAの生合成genesのひとつであるとされている。 Related Reference ACC O52549 NITE Rifam_00280 PmId PMID 11278540: Mutational analysis and reconstituted expression of the biosynthetic genes involved in the formation of 3-amino-5-hydroxybenzoic acid, the starter unit of rifamycin biosynthesis in amycolatopsis Mediterranei S699. (J Biol Chem. , 2001) Curator's comment: Blast 19th, id71%, 1e-119 Amycolatopsis mediterranei_rifG(aroB) 3-dehydroquinate synthase(EC 4.2.3.4) [DoBISCUIT]putative aminodehydroquinate synthase rifamycinと関連ansamycinsのPKS starter 3-amino-5-hydroxybenzoic acid (AHBA)の生合成経路について調査。関連遺伝子の不活化、異種性発現、中間体を基質とした反応確認など。 RifG: Aminodehydroquinate synthase rifH, -G, and -J genesの遺伝子産物は shikimate biosynthesis pathwayに関連する酵素に似ている。rifH, G, Jの各mutantは成長に影響を与えないので、shikimate pathwayに直接関連しないことがわかる。また、mutantでもrifamycin B産生をある程度保つことから、shikimate pathwayのgeneが代替していると考えられる。 AHBA biosynthetic genesをプラスミドに組み込んだS. coelicolor YU105を使ってAHBA生産を調べると、AHBA biosynthetic genesが全て揃っている場合と比較して、rifGを除いた場合はAHBAの生産量が約10%にまで落ちることが示されており、rifGはAHBAの生産に
- asm48 (Ansam_00520, U33059 94650-93097, -): putative LuxR family transcriptional regulator(fragment). 4.1 transcriptional regulator

PKS Type: TypeI modular
Starter Unit: 3-amino-5-hydroxybenzoic acid (AHBA)
Chain Length: 8
Sugar Unit: none
Classification: Ansamycin
Activity: Antifungal, Antitumor
Composition: P-3: C32H43ClN2O9, Ansamitocin

References
Identification of a set of genes involved in the formation of the substrate for the incorporation of the unusual "glycolate" chain extension unit in ansamitocin biosynthesis. Carroll BJ, Moss SJ, Bai L, Kato Y, Toelzer S, Yu TW, Floss HG. J Am Chem Soc. 124 (2002) 4176-7, PMID 11960423
Functional expression of genes involved in the biosynthesis of the novel polyketide chain extension unit, methoxymalonyl-acyl carrier protein, and engineered biosynthesis of 2-desmethyl-2-methoxy-6-deoxyerythronolide B. Kato Y, Bai L, Xue Q, Revill WP, Yu TW, Floss HG. J Am Chem Soc. 124 (2002) 5268-9, PMID 11996558
Identification of asm19 as an acyltransferase attaching the biologically essential ester side chain of ansamitocins using N-desmethyl-4,5-desepoxymaytansinol, not maytansinol, as its substrate. Moss SJ, Bai L, Toelzer S, Carroll BJ, Mahmud T, Yu TW, Floss HG. J Am Chem Soc. 124 (2002) 6544-5, PMID 12047169
The biosynthetic gene cluster of the maytansinoid antitumor agent ansamitocin from Actinosynnema pretiosum. Yu TW, Bai L, Clade D, Hoffmann D, Toelzer S, Trinh KQ, Xu J, Moss SJ, Leistner E, Floss HG. Proc Natl Acad Sci U S A. 99 (2002) 7968-73, PMID 12060743
The post-polyketide synthase modification steps in the biosynthesis of the antitumor agent ansamitocin by Actinosynnema pretiosum. Spiteller P, Bai L, Shang G, Carroll BJ, Yu TW, Floss HG. J Am Chem Soc. 125 (2003) 14236-7, PMID 14624546
Determination of the cryptic stereochemistry of the first PKS chain-extension step in ansamitocin biosynthesis by Actinosynnema pretiosum. Kubota T, Brunjes M, Frenzel T, Xu J, Kirschning A, Floss HG. Chembiochem. 7 (2006) 1221-5, PMID 16927319
On the biosynthetic origin of methoxymalonyl-acyl carrier protein, the substrate for incorporation of "glycolate" units into ansamitocin and soraphen A. Wenzel SC, Williamson RM, Grunanger C, Xu J, Gerth K, Martinez RA, Moss SJ, Carroll BJ, Grond S, Unkefer CJ, Muller R, Floss HG. J Am Chem Soc. 128 (2006) 14325-36, PMID 17076505
Amide N-glycosylation by Asm25, an N-glycosyltransferase of ansamitocins. Zhao P, Bai L, Ma J, Zeng Y, Li L, Zhang Y, Lu C, Dai H, Wu Z, Li Y, Wu X, Chen G, Hao X, Shen Y, Deng Z, Floss HG. Chem Biol. 15 (2008) 863-74, PMID 18721757
Timing of the Delta(10,12)-Delta(11,13) double bond migration during ansamitocin biosynthesis in Actinosynnema pretiosum. Taft F, Brunjes M, Knobloch T, Floss HG, Kirschning A. J Am Chem Soc. 131 (2009) 3812-3, PMID 19292483
Constitutive overexpression of asm2 and asm39 increases AP-3 production in the actinomycete Actinosynnema pretiosum. Ng D, Chin HK, Wong VV. J Ind Microbiol Biotechnol. 36 (2009) 1345-51, PMID 19609582
N-methylation of the amide bond by methyltransferase asm10 in ansamitocin biosynthesis. Wu Y, Kang Q, Shang G, Spiteller P, Carroll B, Yu TW, Su W, Bai L, Floss HG. Chembiochem. 12 (2011) 1759-66, PMID 21681880
Dual carbamoylations on the polyketide and glycosyl moiety by asm21 result in extended ansamitocin biosynthesis. Li Y, Zhao P, Kang Q, Ma J, Bai L, Deng Z. Chem Biol. 18 (2011) 1571-80, PMID 22195559
Asm8, a specific LAL-type activator of 3-amino-5-hydroxybenzoate biosynthesis in ansamitocin production. Pan W, Kang Q, Wang L, Bai L, Deng Z. Sci China Life Sci. 56 (2013) 601-8, PMID 23832249
Constitutive overexpression of asm18 increases the production and diversity of maytansinoids in Actinosynnema pretiosum. Li S, Lu C, Chang X, Shen Y. Appl Microbiol Biotechnol. 100 (2016) 2641-9, PMID 26572523